compound 6j [PMID: 32747425]
Type: synthetic organic

Targets:
CoV 3C-like (main) protease (inhibitor, inhibition; pIC50 6.3; sars-cov-2; PMID 32747425)
CoV 3C-like (main) protease (inhibitor, inhibition; pIC50 5.9; sars-cov; PMID 32747425)